D-alanine biosynthesis in Cereibacter sphaeroides (strain ATCC 17023 / DSM 158 / JCM 6121 / CCUG 31486 / LMG 2827 / NBRC 12203 / NCIMB 8253 / ATH 2.4.1.) (Rhodobacter sphaeroides)

Class: Amino-acid biosynthesis

Sub-pathway: D-alanine from L-alanine
Step 1 of 1: Alanine racemase, gene alr (RHOS4_10520), UniProt Q3J3L4, EC 5.1.1.1
  L-alanine = D-alanine [RHEA:20249]
  Cofactors: pyridoxal 5'-phosphate
  Function: Catalyzes the interconversion of L-alanine and D-alanine. May also act on other amino acids.
  Evidence for the pathway: by sequence model
